Reaction: octanoyl-CoA (MNXM1093479) + 4 NADH (MNXM10) + 4 acetyl-CoA (MNXM1104266) + 3 FADH2 (MNXM1105762) + 10 H(+) (MNXM1) = (2E)-hexadecenoyl-CoA (MNXM1104633) + 3 FAD (MNXM1364149) + 4 CoA (MNXM727276) + 4 NAD(+) (MNXM8) + 4 H2O (WATER)
Mass and charge balanced.

The same reaction in each source database:
- BiGG: 4 Acetyl-CoA + 3 Flavin adenine dinucleotide reduced + 4 H+ + 4 Nicotinamide adenine dinucleotide - reduced + Octanoyl-CoA (n-C8:0CoA) = 4 Coenzyme A + 3 Flavin adenine dinucleotide oxidized + 4 H2O H2O + 4 Nicotinamide adenine dinucleotide + Trans-Hexadec-2-enoyl-CoA
- VMH: 4 Water + 4 Nicotinamide adenine dinucleotide + 4 Coenzyme A + 3 Flavin adenine dinucleotide oxidized + trans-Hexadec-2-enoyl-CoA => 4 h + 4 Nicotinamide adenine dinucleotide - reduced + 4 Acetyl-CoA + 3 Flavin adenine dinucleotide reduced + Octanoyl-CoA (n-C8:0CoA)

Names: Beta oxidation fatty acid

Source identifiers: BiGG FAOXC161802m, VMH FAOXC161802m
MetaNetX MNXR99301
